Signed pathway graph from NCI-PID. Organism: Homo sapiens.

SIRT1 activates or gives rise to (+) ACSS2; Histone H3; HIST2H4A
HIST2H4A suppresses (-) regulation of S phase of mitotic cell cycle (process)
Cbp/p300 activates or gives rise to (+) FOXO4; HIST1H1E
KAT2B activates or gives rise to (+) MYOD
SIRT1/PCAF/MYOD is a complex of MYOD, SIRT1, KAT2B
SIRT1/PCAF/MYOD suppresses (-) muscle cell differentiation (process)
p300 inhibits (-) FOXO3
SIRT1/p300 is a complex of SIRT1, p300
SIRT1/p300 inhibits (-) FOXO3
response to hypoxia activates or gives rise to (+) FOXO4; HIST1H1E
SIRT1/Histone H1b is a complex of HIST1H1E, SIRT1
SIRT1/FOXO4 is a complex of SIRT1, FOXO4
HIV-1 Tat/SIRT1 is a complex of SIRT1, HIV-1 Tat
SIRT2/HOXA10 is a complex of HOXA10, SIRT2
FOXO1/FHL2/SIRT1 is a complex of Lysophosphatidic acid, SIRT1, FHL2, FOXO1
SIRT1/MEF2D/HDAC4 is a complex of HDAC4, MEF2D, SIRT1
SIRT3 activates or gives rise to (+) ACSS1
RNA Pol I/SIRT7 is a complex of RNA Pol I, SIRT7
p53/SIRT1 is a complex of SIRT1, TP53
p53/SIRT1 represses transcription of (-) CDKN1A
Tubulin/SIRT2 is a complex of SIRT2, Tubulin
Tubulin/SIRT2 promotes (+) cell motility (process)
KU70/SIRT1 is a complex of SIRT1, XRCC6
KU70/SIRT1/BAX is a complex of BAX, KU70/SIRT1
KU70/SIRT1/BAX suppresses (-) apoptosis (process)
induction of apoptosis activates transcription of (+) CDKN1A
response to UV activates or gives rise to (+) FOXO3
SIRT1/FOXO3a is a complex of SIRT1, FOXO3
SIRT1/PGC1A is a complex of response to nutrient levels, PPARGC1A, SIRT1

Genes (23): ACSS1, ACSS2, BAX, CDKN1A, EP300, FHL2, FOXO1, FOXO3, FOXO4, H1-4, H4C14, HDAC4, HOXA10, KAT2B, MEF2D, MYOD1, PPARGC1A, SIRT1, SIRT2, SIRT3, SIRT7, TP53, XRCC6

Pathway: Signaling events mediated by HDAC Class III